Curated chemical-gene interactions, Comparative Toxicogenomics Database
Organism: Homo sapiens

The compound affects the activity of protein:
- TOP2A, TOP2B (PMID 31512855)

The compound analog results in decreased activity of protein:
- TOP2A (PMID 26982206)

Interactions in context:
- the compound analog inhibits the reaction [TOP2A protein results in increased hydrolysis of Adenosine Triphosphate] (PMID 26982206)

Effects on cell and tissue processes:
- [the compound affects the activity of TOP2B protein] which results in decreased ATP hydrolysis activity (PMID 31512855)
- the compound analog inhibits the reaction [Paraquat results in increased cell death], in Bone Marrow, Cell Line, Tumor (PMID 22879928)
- [the compound affects the activity of TOP2B protein] which results in increased DNA catabolic process, endonucleolytic (PMID 31512855)
- the compound analog promotes the reaction [TOP2A protein results in increased DNA catabolic process, endonucleolytic] (PMID 26982206)
- [the compound affects the activity of TOP2A protein] which results in decreased DNA ligation (PMID 31512855)
- [the compound affects the activity of TOP2B protein] which results in decreased DNA ligation (PMID 31512855)
- the compound analog inhibits the reaction [TOP2A protein results in increased DNA topological change] (PMID 26982206)
- the compound analog inhibits the reaction [TOP2A protein results in increased positive regulation of DNA topoisomerase (ATP-hydrolyzing) activity] (PMID 26982206)

Compound: copper-thiosemicarbazone complex (MeSH C066363)
